Reaction: 1-phosphatidyl-1D-myo-inositol 3,4,5-trisphosphate + H2O = a 1-phosphatidyl-1D-myo-inositol 3,4-bisphosphate + phosphate
Mass and charge balanced.
Compounds:
- 1-phosphatidyl-1D-myo-inositol 3,4,5-trisphosphate (MNXM726365; metacycM:PHOSPHATIDYLINOSITOL-345-TRIPHOSPHATE), C11H13O22P4*2, charge -7, SMILES [*]C(=O)OC[C@H](COP(=O)([O-])O[C@H]1[C@H](O)[C@@H](OP(=O)([O-])[O-])[C@H](OP(=O)([O-])[O-])[C@@H](OP(=O)([O-])[O-])[C@H]1O)OC([*])=O
- H2O (WATER; mnx:WATER), H2O, charge 0, SMILES [H]O[H]
- a 1-phosphatidyl-1D-myo-inositol 3,4-bisphosphate (MNXM732415; metacycM:1-PHOSPHATIDYL-1D-MYO-INOSITOL-34-BISPH), C11H14O19P3*2, charge -5, SMILES [*]C(=O)OC[C@H](COP(=O)([O-])O[C@H]1[C@H](O)[C@@H](O)[C@H](OP(=O)([O-])[O-])[C@@H](OP(=O)([O-])[O-])[C@H]1O)OC([*])=O
- phosphate (MNXM9; chebi:43474), HO4P, charge -2, SMILES [H]OP(=O)([O-])[O-]

The same reaction in each source database:
- MetaCyc: 1-phosphatidyl-1D-myo-inositol 3,4,5-trisphosphate + H2O => a 1-phosphatidyl-1D-myo-inositol 3,4-bisphosphate + phosphate

Names: phosphatidylinositol-3,4,5-trisphosphate 5-phosphatase
EC numbers: 3.1.3.86 (phosphatidylinositol-3,4,5-trisphosphate 5-phosphatase)
Source identifiers: MetaCyc RXN-10036
MetaNetX MNXR146015
